UDP-N-acetyl-alpha-D-glucosamine biosynthesis in Bacillus cereus (strain AH187)

Class: Nucleotide-sugar biosynthesis

Sub-pathway: N-acetyl-alpha-D-glucosamine 1-phosphate from alpha-D-glucosamine 6-phosphate (route II)
Step 2 of 2: Bifunctional protein GlmU, gene glmU (BCAH187_A0058), UniProt B7HPW0, EC 2.7.7.23, 2.3.1.157
  alpha-D-glucosamine 1-phosphate + acetyl-CoA = N-acetyl-alpha-D-glucosamine 1-phosphate + CoA + H(+) [RHEA:13725]
  N-acetyl-alpha-D-glucosamine 1-phosphate + UTP + H(+) = UDP-N-acetyl-alpha-D-glucosamine + diphosphate [RHEA:13509]
  Cofactors: Mg(2+)
  Location: Cytoplasm
  Function: Catalyzes the last two sequential reactions in the de novo biosynthetic pathway for UDP-N-acetylglucosamine (UDP-GlcNAc). The C-terminal domain catalyzes the transfer of acetyl group from acetyl coenzyme A to glucosamine-1-phosphate (GlcN-1-P) to produce N-acetylglucosamine-1-phosphate (GlcNAc-1-P), which is converted into UDP-GlcNAc by the transfer of uridine 5-monophosphate (from uridine 5-triphosphate), a reaction catalyzed by the N-terminal domain.
  Evidence for the pathway: by sequence model

Sub-pathway: UDP-N-acetyl-alpha-D-glucosamine from N-acetyl-alpha-D-glucosamine 1-phosphate
Step 1 of 1: Bifunctional protein GlmU, gene glmU (BCAH187_A0058), UniProt B7HPW0, EC 2.7.7.23, 2.3.1.157
  alpha-D-glucosamine 1-phosphate + acetyl-CoA = N-acetyl-alpha-D-glucosamine 1-phosphate + CoA + H(+) [RHEA:13725]
  N-acetyl-alpha-D-glucosamine 1-phosphate + UTP + H(+) = UDP-N-acetyl-alpha-D-glucosamine + diphosphate [RHEA:13509]
  Cofactors: Mg(2+)
  Location: Cytoplasm
  Evidence for the pathway: by sequence model
